S1pr2, sphingosine-1-phosphate receptor 2 (Rattus norvegicus)
============================================================

Lipid-related gene in the LIPID MAPS Proteome Database (LMP012590). Gene ID 29415. UniProt P47752.

Synonyms: Edg5; H218; GPCR18; Gpcr13; snGPCR18;
Alternate names: sphingosine 1-phosphate receptor 2; S1P2; AGR16; S1P receptor 2; S1P receptor Edg-5; G-protein coupled receptor 13; G-protein coupled receptor H218; sphingosine 1-phosphate receptor Edg-5; endothelial differentiation G-protein coupled receptor 5; endothelial differentiation, sphingolipid G-protein-coupled receptor, 5;
Map Location: 8q13
Summary: G protein-coupled receptor for sphingosine 1-phosphate [RGD, Feb 2006]
Function: Receptor for the lysosphingolipid sphingosine 1- phosphate (S1P). S1P is a bioactive lysophospholipid that elicits diverse physiological effect on most types of cells and tissues.
Similarity: Belongs to the G-protein coupled receptor 1 family
Subcellular Location: Cell membrane; Multi-pass membrane protein.
Tissue Specificity: Expressed in all developing tissues with highest levels detected in primitive, transformed cells. Relative abundance: lung > kidney = skin = gut > spleen > brain > liver.
KEGG pathways: Neuroactive ligand-receptor interaction
Reactome pathways: Class A/1 (Rhodopsin-like receptors); G alpha (i) signalling events; GPCR downstream signaling; GPCR ligand binding; Lysosphingolipid and LPA receptors; Signaling by GPCR; Signal Transduction
GO function: G-protein coupled receptor activity (IDA); sphingosine-1-phosphate receptor activity (IEA)
GO process: negative regulation of excitatory postsynaptic membrane potential (IEA)
GO component: integral component of membrane (IEA); plasma membrane (IEA)
Domains: EDG-5 sphingosine 1-phosphate receptor; G protein-coupled receptor, rhodopsin-like; GPCR, rhodopsin-like, 7TM; Sphingosine 1-phosphate receptor